A compound

Properties:
  Formula: C16H20O4
  Exact mass: 276.1362
  Mol weight: 276.33

Reactions:
  this compound <=> 1-(3,4-Dihydroxyphenyl)-5-hydroxy-3-decanone (R08799)
  1-(4-Hydroxyphenyl)-1-decene-3,5-dione <=> this compound (R08801)
  this compound + S-Adenosyl-L-methionine <=> 1-Dehydro-[6]-gingerdione + S-Adenosyl-L-homocysteine (R08803, EC 2.1.1.-)

Pathways:
  Stilbenoid, diarylheptanoid and gingerol biosynthesis (map00945)
  Biosynthesis of secondary metabolites (map01110)

Classification:
  Lipids > PK  Polyketides > PK15 Phenolic lipids > PK1502 Alkyl catechols and derivatives

The compound described above: 1-(3,4-Dihydroxyphenyl)-1-decene-3,5-dione
KEGG compound C17745

Cross-references:
  PubChem: 96024072
  ChEBI: 181365 81310
